Regulator: SLRP 
Type: protein family
Organism: Homo sapiens
Identifier: SIGNOR-PF31
Members: ECM2, DCN, OGN, BGN, LUM, OMD, ASPN, NYX

Targets:
SLRP (protein family) up-regulates ECM_synthesis (phenotype). PMID 21949456